SynGO synapse annotation of Nlgn2
Organism: Rattus norvegicus
Type: Gene Ontology causal activity model
Rationale: Postsynaptic NLGN2; neuroligin 2 is a regulator of presynaptic assembly via presynaptic beta-neurexin. Fig.2: "Neuroligin Expression in HEK293 Cells Causes Accumulation of Synapsin in Axons" - "...when HEK293 cells were transfected with a construct encoding epitope-tagged neuroligin-1 ab or neuroligin-2, dramatic accumulations of synapsin were observed (Figure 2 2D-2I)." Fig.5: "Overexpression of Adhesion Molecules Is Not Sufficient to Induce Synaptic Vesicle Clustering in Pontine Axons" - ". Experimental description: - Over-expressed NLGN2; neuroligin 2 is of rat species: "Murine neuroligin-1 and -2, and neurexin-1β cDNAs were cloned from purified cerebellar granule cells by RT-PCR. Primers were designed based upon the published rat sequences."
Gene products: Nlgn2

Annotated activities:
1. activity of Nlgn2 [PMID 10892652]
   part of: regulation of presynapse assembly (occurs in cerebellum) [PMID 10892652]

2. activity of Nlgn2 [PMID 10892652]
   part of: regulation of presynapse assembly (occurs in pons) [PMID 10892652]